microRNA: hsa-miR-6867-3p
Species: Homo sapiens
Database: miRTarBase
Content: experimentally tested microRNA to target interactions; genes are those of the organism named

Weak evidence from HITS-CLIP, PMID 19536157 (34):
AIFM2, ASPA, ATP5MF-PTCD1, C1D, CAMK4, CYSLTR2, CYYR1, DDX42, DIP2A, FKRP, GJB1, GNG2, HARS1, LHX5, LRRC4, MAPK1, MED8, PAFAH2, PTCD1, PXMP4, RAPGEF6, RCC2, RETSAT, SDK2, SLC12A3,
TMEM178B, TMEM44, TMT1A, TRUB2, TSPAN11, UBD, ZCCHC24, ZDHHC22, ZNF619

Weak evidence from HITS-CLIP, PMID 23313552 (5):
- KIAA1958 (KIAA1958)
- NCKAP1 (NCK associated protein 1)
- PERP (p53 apoptosis effector related to PMP22)
- SPATA2 (spermatogenesis associated 2)
- EPB41L1 (erythrocyte membrane protein band 4.1 like 1)

Weak evidence from HITS-CLIP, PMID 23824327 (110):
MYOCD, PAOX, TFAP2A, GRID1, ZNF582, CCRL2, EPHX2, ATP9A, PITPNM3, PATJ, SLC5A12, RCOR1, RUNDC1, PTPN14, CD68, LEMD2, CYP20A1, TET3, ATP6AP1L, PHF20L1, CYP2B6, FBXO2, KCTD7, CCDC9B, POU2F1,
IL2RA, RABIF, MAPK14, SRRM4, EEIG2, NEURL1B, SP9, CAPRIN1, TRIM33, STC2, PSTPIP1, TMEM87B, ABHD2, SEMA3E, FAM110A, NLRP12, IFT38, CGGBP1, EMX2, ZNF398, TXLNB, FCRL4, CBS, MYO1F, C1orf50,
SLC25A44, SPTLC2, PPP1R3G, KCNQ3, SHISA6, SLC25A32, ZNF644, SSBP2, MEX3A, SURF6, LSAMP, CCR5, ANKRD52, SPIB, KRT32, TMEM239, GTF2H5, TDRD6, KLHL12, ZNF638, PTGIS, CALHM5, RNF128, SH2D4A, SLC1A1,
GJD3, CYBB, ADAM19, ZNF48, UNC13D, ACSBG1, BSND, TMEM50A, ZSCAN22, ZNF22, BNC2, RAD51L3-RFFL, COA4, TECPR2, RAP2B, RFFL, SEC63, SLC27A2, CLNK, SMG7, ANTXR2, MAGEB4, TSKU, PSMB5, SZRD1,
NFE2L1, PADI2, CDH8, URM1, MKKS, TBC1D13, ZNF500, PLXNA3, ONECUT3, DENR

Weak evidence from HITS-CLIP, PMID 24906430 (1):
LINS1

Weak evidence from HITS-CLIP, PMID 27418678 (2):
- PRKAR2A (protein kinase cAMP-dependent type II regulatory subunit alpha)
- CRISPLD2 (cysteine rich secretory protein LCCL domain containing 2)

Weak evidence from HITS-CLIP, PMID 28735896 (2):
CPE, ZSWIM5

Weak evidence from PAR-CLIP, PMID 20371350 (10):
- APLN (apelin)
- BACH1 (BTB domain and CNC homolog 1)
- CCNT1 (cyclin T1)
- MTMR10 (myotubularin related protein 10)
- RUNDC3B (RUN domain containing 3B)
- ZFP1 (ZFP1 zinc finger protein)
- ZNF138 (zinc finger protein 138)
- ZNF415 (zinc finger protein 415)
- ZNF525 (zinc finger protein 525)
- ZNF625 (zinc finger protein 625)

Weak evidence from PAR-CLIP, PMID 21572407 (10):
FRAT2, HOXA10, KMT2D, KRABD4, GABARAPL1, GDE1, ZNF266, MBNL1, ZNF791, RNF20

Weak evidence from PAR-CLIP, PMID 22012620 (12):
ADRB1 ANKRD65 C18orf32 CCDC43 CSNK2A1 LRRC38 QKI SKIDA1 SLCO1B3 SRARP TBPL2 TMEM74B

Weak evidence from PAR-CLIP, PMID 22100165 (1):
PTPRG

Weak evidence from PAR-CLIP, PMID 22291592 (1):
SLC46A1

Weak evidence from PAR-CLIP, PMID 23446348 (4):
- EREG (epiregulin)
- ACSL6 (acyl-CoA synthetase long chain family member 6)
- DCTN6 (dynactin subunit 6)
- STMN1 (stathmin 1)

Weak evidence from PAR-CLIP, PMID 23592263 (9):
- CAPN15 (calpain 15)
- PPP6R1 (protein phosphatase 6 regulatory subunit 1)
- PLD6 (phospholipase D family member 6)
- MRPS27 (mitochondrial ribosomal protein S27)
- BCL2L2-PABPN1 (BCL2L2-PABPN1 readthrough)
- PABPN1 (poly(A) binding protein nuclear 1)
- RAB11B (RAB11B, member RAS oncogene family)
- DYNLL2 (dynein light chain LC8-type 2)
- HNRNPUL1 (heterogeneous nuclear ribonucleoprotein U like 1)

Weak evidence from PAR-CLIP, PMID 23708386 (1):
TMEM233

Weak evidence from PAR-CLIP, PMID 24398324 (3):
ZNF487 ZNF788P ZNF781

Weak evidence from PAR-CLIP, PMID 26701625 (1):
FBXL19

Weak evidence from PAR-CLIP, PMID 27292025 (4):
MIMS2, TACC2, AK3, BARHL1
